# Deep Vein Thrombosis
Organism: Homo sapiens
Source: DisGeNet, disease

Members (21):
1. CSF2, EPO, F13A1, F13B, F2, F3, F5, F7, F8, JAK2, KDR, LPA, MTHFR, PIGM, PLAT, PLAU, PLG, PROC, SERPINA10, SERPINC1, TFPI